UBE2D4: innate immunity interactions
Curated in InnateDB. Organism: Homo sapiens.

- UBE2D4 interacts with DTX2 (physical association). pull down, T cell, embryonic kidney cell line, PMID 16189514; affinity chromatography technology, PMID 16189514